Btn2a2 (MGI:MGI:3606486)
GO-CAM causal activity model. Organism: Mus musculus.

Annotated activities:
- Btn2a2 acts causally upstream of or within negative regulation of phosphatidylinositol 3-kinase/protein kinase B signal transduction [genetic interaction: PMID 23589618]
- Btn2a2 acts causally upstream of or within negative regulation of ERK1 and ERK2 cascade [direct assay: PMID 23589618]
- Btn2a2 acts causally upstream of or within negative regulation of activated T cell proliferation [direct assay: PMID 23589618]
- Btn2a2 acts causally upstream of or within negative regulation of G1/S transition of mitotic cell cycle [direct assay: PMID 23589618]
- Btn2a2 acts causally upstream of or within positive regulation of regulatory T cell differentiation [direct assay: PMID 23589618]
- Btn2a2 acts causally upstream of or within negative regulation of T cell receptor signaling pathway [direct assay: PMID 23589618]
Other statements:
- Btn2a2 (located in cell surface (part of dendritic cell)) [direct assay: PMID 23589618]
- Btn2a2 (located in cell surface (part of mature B cell)) [direct assay: PMID 23589618]
- Btn2a2 (located in cell surface (part of peritoneal macrophage)) [direct assay: PMID 23589618]